ModelSEED biochemistry: reactions without an EC number (Primary Database) (part 65 of 108)

21104 reactions.

CTP + H+ + 1-octadecanoyl-2-(4Z,7Z,10Z,13Z,16Z,19Z-docosahexaenoyl)-sn-glycero-3-phosphate <=> PPi + 1-octadecanoyl-2-(4Z,7Z,10Z,13Z,16Z,19Z-docosahexaenoyl)-sn-glycero-3-cytidine-5'-diphosphate
  45668, rxn52135; dG'0 -3.1 +/- 0.5 kcal/mol (eQuilibrator); Rhea 45668, 45669, 45670, 45671
CTP + H+ + 1,2-(9Z, 12Z-octadecadienoyl)-sn-glycero-3-phosphate <=> PPi + 1,2-di-(9Z,12Z-octadecadienoyl)-sn-glycero-3-cytidine-5'-diphosphate
  45672, rxn52136; dG'0 -3.0 +/- 0.5 kcal/mol (eQuilibrator); Rhea 45672, 45673, 45674, 45675
CTP + H+ + 1,2-(9Z-octadecenoyl)-sn-glycero-3-phosphate <=> PPi + 1,2-di-(9Z-octadecenoyl)-sn-glycero-3-cytidine-5'-diphosphate
  45676, rxn52137; dG'0 -3.0 +/- 0.5 kcal/mol (eQuilibrator); Rhea 45676, 45677, 45678, 45679
H2O2 + Formaldehyde + Dimethylglycine => H2O + O2 + BET
  45700, rxn52143; Rhea 45700, 45701, 45702, 45703
Acetyl-CoA + 3-Dehydrocarnitine <=> Acetate + 3-dehydrocarnityl-CoA
  45708, rxn52144; dG'0 0.1 +/- 0.6 kcal/mol (eQuilibrator); Rhea 45708, 45709, 45710, 45711
CoA + 3-dehydrocarnityl-CoA <=> Acetyl-CoA + N,N,N-trimethylglycyl-CoA
  45712, rxn52145; dG'0 -7.4 +/- 0.4 kcal/mol (eQuilibrator); Rhea 45712, 45713, 45714, 45715
H2O + N,N,N-trimethylglycyl-CoA => CoA + H+ + BET
  45716, rxn52146; dG'0 -8.1 +/- 0.4 kcal/mol (eQuilibrator); MetaCyc RXN-22883; Rhea 45716, 45717, 45718, 45719
(3E)-hexenoyl-CoA <=> (2E)-Hexenoyl-CoA
  45736, rxn52148; dG'0 -0.3 +/- 0.6 kcal/mol (eQuilibrator); MetaCyc RXN-20432; Rhea 45736, 45737, 45738, 45739
NAD + tetrahydropteroate <=> NADH + H+ + Dihydropteroate
  45744, rxn52149; dG'0 6.0 +/- 0.7 kcal/mol (eQuilibrator); Rhea 45744, 45745, 45746, 45747
3-cis-hexenoyl coenzyme A <=> (2E)-Hexenoyl-CoA
  45748, rxn52150; dG'0 -0.3 +/- 0.6 kcal/mol (eQuilibrator); Rhea 45748, 45749, 45750, 45751
O2 + Tetrahydrofolate + Dimethylglycine <=> H2O2 + 5-10-Methylenetetrahydrofolate + Sarcosine
  45756, rxn52151; Rhea 45756, 45757, 45758, 45759
Phosphate + [(1->4)-beta-D-mannosyl](n) <=> D-Mannose1-phosphate + [(1->4)-beta-D-mannosyl](n-1)
  45772, rxn52152; Rhea 45772, 45773, 45774, 45775; not balanced as written (CPDFORMERROR)
Oleoyl-CoA + di-(9Z)-octadecenoylglycerol <=> CoA + Glycerol trioleate
  45780, rxn52153; Rhea 45780, 45781, 45782, 45783; not balanced as written (MI:C:18/H:34/O:1/R:-2)
16:1-delta9-CoA + 1,2-dipalmitoylglycerol <=> CoA + 1,2-dihexadecanoyl-3-(9Z-hexadecenoyl)-sn-glycerol
  45788, rxn52154; dG'0 -1.3 +/- 0.6 kcal/mol (eQuilibrator); Rhea 45788, 45789, 45790, 45791
O2 + 2-Oxoglutarate + [ribosomal protein S23]-L-proline <=> CO2 + Succinate + [ribosomal protein S23]-trans-3-hydroxy-L-proline
  45792, rxn52155; Rhea 45792, 45793, 45794, 45795; not balanced as written (CPDFORMERROR)
O2 + 3 H+ + Donor-H2 + 15-Demethylaclacinomycin T <=> H2O + CO2 + Sulfur-Acceptors + 10-decarboxymethylaclacinomycin T
  45800, rxn52156; Rhea 45800, 45801, 45802, 45803; not balanced as written (CI:-2)
ATP + L-Glutamate + Hydroxylamine => ADP + Phosphate + L-5-N-hydroxyglutamine
  45804, rxn52157; Rhea 45804, 45805, 45806, 45807
(R)-3-Hydroxyacyl-CoA <=> H2O + Dehydroacyl-CoA
  45812, rxn52158; Rhea 45812, 45813, 45814, 45815
L-Lactate + Sulfur-Acceptors <=> Pyruvate + 2 H+ + Donor-H2
  45816, rxn52159; Rhea 45816, 45817, 45818, 45819; not balanced as written (CI:2)
NAD + (3R)-3-hydroxyhexanoyl-CoA <=> NADH + H+ + 3-Oxohexanoyl-CoA
  45828, rxn52160; dG'0 2.9 +/- 1.8 kcal/mol (openTECR); Rhea 45828, 45829, 45830, 45831
NAD + (R)-3-hydroxydecanoyl-CoA <=> NADH + H+ + 3-Oxodecanoyl-CoA
  45832, rxn52161; dG'0 6.4 +/- 0.3 kcal/mol (eQuilibrator); Rhea 45832, 45833, 45834, 45835
H2O + 1,2-dioctanoyl-sn-glycero-3-phospho-(1-D-myo-inositol-4-phosphate) => Phosphate + 1,2-dioctanoyl-sn-glycero-3-phospho-(1D-myo-inositol)
  45836, rxn52162; dG'0 -4.4 +/- 0.4 kcal/mol (eQuilibrator); Rhea 45836, 45837, 45838, 45839
NADP + (R)-3-hydroxydecanoyl-CoA <=> NADPH + H+ + 3-Oxodecanoyl-CoA
  45840, rxn52163; dG'0 6.3 +/- 0.3 kcal/mol (eQuilibrator); Rhea 45840, 45841, 45842, 45843
NADP + (R)-3-Hydroxycapryloyl-CoA <=> NADPH + H+ + 3-Oxooctanoyl-CoA
  45844, rxn52164; dG'0 6.3 +/- 0.3 kcal/mol (eQuilibrator); Rhea 45844, 45845, 45846, 45847
NADP + (3R)-3-hydroxydodecanoyl-CoA <=> NADPH + H+ + 3-Oxododecanoyl-CoA
  45848, rxn52165; dG'0 6.3 +/- 0.3 kcal/mol (eQuilibrator); Rhea 45848, 45849, 45850, 45851
S-Adenosyl-L-methionine + H+ + Cobalt-factor III <=> S-Adenosyl-homocysteine + Co(II)-factor IV
  45852, rxn52166; Rhea 45852, 45853, 45854, 45855
2 H+ + 2 Malonyl-CoA + 3-hydroxytetradecanoyl-CoA <=> 3 CoA + 2 CO2 + 4-hydroxy-6-(2-hydroxytridecyl)-pyran-2-one
  45856, rxn52167; Rhea 45856, 45857, 45858, 45859
2 H+ + 2 Malonyl-CoA + 12-hydroxyoctadecanoyl-CoA <=> 3 CoA + 2 CO2 + 4-hydroxy-6-(11-hydroxyheptadecyl)-pyran-2-one
  45860, rxn52168; Rhea 45860, 45861, 45862, 45863
2 H+ + 2 Malonyl-CoA + 16-hydroxy-hexadecanoyl-CoA => 3 CoA + 2 CO2 + 4-hydroxy-6-(15-hydroxypentadecyl)-pyran-2-one
  45864, rxn52169; Rhea 45864, 45865, 45866, 45867
2 H+ + 2 Malonyl-CoA + 9-decenoyl-CoA <=> 3 CoA + 2 CO2 + 4-hydroxy-6-(non-8-en-1-yl)-pyran-2-one
  45868, rxn52170; Rhea 45868, 45869, 45870, 45871
2 H+ + 2 Malonyl-CoA + 15-hydroxypentadecanoyl-CoA => 3 CoA + 2 CO2 + 4-hydroxy-6-(14-hydroxytetradecyl)-pyran-2-one
  45872, rxn52171; Rhea 45872, 45873, 45874, 45875
2 H+ + 2 Malonyl-CoA + 2-methylhexadecanoyl-CoA <=> 3 CoA + 2 CO2 + 6-(hexadecan-2-yl)-4-hydroxy-pyran-2-one
  45876, rxn52172; Rhea 45876, 45877, 45878, 45879
2 H+ + 2 Malonyl-CoA + 3-methylundecanoyl-CoA <=> 3 CoA + 2 CO2 + 4-hydroxy-6-(2-methyldecyl)-pyran-2-one
  45880, rxn52173; Rhea 45880, 45881, 45882, 45883
2 H+ + 2 Malonyl-CoA + 12-methyloctadecanoyl-CoA <=> 3 CoA + 2 CO2 + 4-hydroxy-6-(11-methylheptadecyl)-pyran-2-one
  45884, rxn52174; Rhea 45884, 45885, 45886, 45887
2 H+ + 2 Malonyl-CoA + 12-methyltridecanoyl-CoA <=> 3 CoA + 2 CO2 + 4-hydroxy-6-(11-methyldodecyl)-pyran-2-one
  45888, rxn52175; Rhea 45888, 45889, 45890, 45891
CDPethanolamine + an N-acylsphing-4-enine <=> CMP + H+ + Ceramide phosphoethanolamine
  45892, rxn52176; Rhea 45892, 45893, 45894, 45895
CDPethanolamine + an N-acyl-sphingoid base <=> CMP + H+ + an N-acyl-sphingoid 1-phosphoethanolamine
  45896, rxn52177; Rhea 45896, 45897, 45898, 45899
a (3Z)-enoyl-CoA <=> TRANS-D2-ENOYL-COA
  45900, rxn52178; Rhea 45900, 45901, 45902, 45903
dTDP-L-vancosamine + Desvancosaminyl-vancomycin <=> H+ + dTDP + epivancomycin
  45904, rxn52179; Rhea 45904, 45905, 45906, 45907
dTDP-L-vancosamine + Chloroorienticin B <=> H+ + dTDP + Chloroeremomycin
  45908, rxn52180; Rhea 45908, 45909, 45910, 45911
NADPH + H+ + trans,trans-2,3,4,5-Tetradehydroacyl-CoA <=> NADP + a 4,5-saturated-(3E)-enoyl-CoA
  45912, rxn52181; Rhea 45912, 45913, 45914, 45915
3 H+ + 3 Malonyl-CoA + 12-hydroxyoctadecanoyl-CoA <=> 4 CoA + 3 CO2 + 4-hydroxy-6-(13-hydroxy-2-oxononadecyl)pyran-2-one
  45916, rxn52182; Rhea 45916, 45917, 45918, 45919
3 H+ + 3 Malonyl-CoA + 16-hydroxy-hexadecanoyl-CoA <=> 4 CoA + 3 CO2 + 4-hydroxy-6-(17-hydroxy-2-oxoheptadecyl)pyran-2-one
  45920, rxn52183; Rhea 45920, 45921, 45922, 45923
3 H+ + 3 Malonyl-CoA + 9-decenoyl-CoA <=> 4 CoA + 3 CO2 + 4-hydroxy-6-(2-oxoundec-10-en-1-yl)pyran-2-one
  45924, rxn52184; Rhea 45924, 45925, 45926, 45927
3 H+ + 3 Malonyl-CoA + 15-hydroxypentadecanoyl-CoA <=> 4 CoA + 3 CO2 + 4-hydroxy-6-(16-hydroxy-2-oxohexadecyl)pyran-2-one
  45928, rxn52185; Rhea 45928, 45929, 45930, 45931
3 H+ + 3 Malonyl-CoA + 2-methylhexadecanoyl-CoA <=> 4 CoA + 3 CO2 + 4-hydroxy-6-(3-methyl-2-oxoheptadecyl)pyran-2-one
  45932, rxn52186; Rhea 45932, 45933, 45934, 45935
3 H+ + 3 Malonyl-CoA + 3-methylundecanoyl-CoA <=> 4 CoA + 3 CO2 + 4-hydroxy-6-(4-methyl-2-oxododecyl)pyran-2-one
  45936, rxn52187; Rhea 45936, 45937, 45938, 45939
3 H+ + 3 Malonyl-CoA + 12-methyloctadecanoyl-CoA <=> 4 CoA + 3 CO2 + 4-hydroxy-6-(13-methyl-2-oxononadecyl)pyran-2-one
  45940, rxn52188; Rhea 45940, 45941, 45942, 45943
3 H+ + 3 Malonyl-CoA + 12-methyltridecanoyl-CoA <=> 4 CoA + 3 CO2 + 4-hydroxy-6-(13-methyl-2-oxotetradecyl)pyran-2-one
  45944, rxn52189; Rhea 45944, 45945, 45946, 45947
Acetyl-CoA + L-lysyl-[protein] <=> CoA + H+ + N(6)-acetyl-L-lysyl-[protein]
  45948, rxn52190; Rhea 45948, 45949, 45950, 45951; not balanced as written (CPDFORMERROR)
UDP-glucose + L-asparaginyl-[protein] <=> UDP + H+ + N(4)-(beta-D-glucosyl)-L-asparaginyl-[protein]
  45952, rxn52191; Rhea 45952, 45953, 45954, 45955; not balanced as written (CPDFORMERROR)
3 O2 + 24,25-Dihydrolanosterol + 3 reduced [NADPH--hemoprotein reductase] <=> 4 H2O + Formate + 4 H+ + 4,4-dimethyl-5-alpha-cholesta-8,14-dien-3-beta-ol + 3 oxidized [NADPH--hemoprotein reductase]
  45960, rxn52192; Rhea 45960, 45961, 45962, 45963; not balanced as written (CPDFORMERROR)
2 H2O + adenosine triphosphate adenosine monophosphate adenosine monophosphate => ATP + 2 AMP + 2 H+
  45964, rxn52193; Rhea 45964, 45965, 45966, 45967
NADH + O2 + H+ + 1,4-BNC => H2O + NAD + 9alpha-hydroxy-3-oxochola-1,4-dien-22-oate
  45976, rxn52194; Rhea 45976, 45977, 45978, 45979
O2 + FMNH2 + 3,17-dihydroxy-9,10-secoandrost-1,3,5(10)-triene-9-one => H2O + FMN + 3,4,17-trihydroxy-9,10-secoandrost-1,3,5(10)-triene-9-one
  45988, rxn52195; Rhea 45988, 45989, 45990, 45991
H2O + D-Amino acid + a_quinone <=> NH3 + a quinol + a 2-oxocarboxylate
  45996, rxn52196; Rhea 45996, 45997, 45998, 45999
H+ + Adenosine + Halima-5(6),13-dien-15-yl diphosphate => PPi + 1-tuberculosinyladenosine
  46000, rxn52197; Rhea 46000, 46001, 46002, 46003
NAD + CoA + pentanal <=> NADH + H+ + Pentanoyl-CoA
  46008, rxn52198; dG'0 -1.6 +/- 0.4 kcal/mol (eQuilibrator); Rhea 46008, 46009, 46010, 46011
L-Malate + a_quinone <=> Oxaloacetate + a quinol
  46012, rxn52199; Rhea 46012, 46013, 46014, 46015
NAD + (20R)-20-hydroxypregn-4-en-3-one <=> NADH + H+ + Progesterone
  46016, rxn52200; dG'0 6.4 +/- 0.3 kcal/mol (eQuilibrator); Rhea 46016, 46017, 46018, 46019
ADP + Alcohol <=> AMP + H+ + [pyruvate, water dikinase]-phosphate
  46020, rxn52201; Rhea 46020, 46021, 46022, 46023; not balanced as written (CPDFORMERROR)
H2O2 + Myristic acid => H2O + (3R)-hydroxytetradecanoate
  46024, rxn52202; Rhea 46024, 46025, 46026, 46027
H2O2 + Myristic acid => H2O + (2R)-hydroxytetradecanoate
  46028, rxn52203; Rhea 46028, 46029, 46030, 46031
H2O2 + Myristic acid => H2O + 2S-Hydroxytetradecanoate
  46032, rxn52204; Rhea 46032, 46033, 46034, 46035
a 3'-end uridylyl-uridine-RNA <=> Uridine + a 3'-end 2',3'-cyclophospho-uridine-RNA
  46052, rxn52205; Rhea 46052, 46053, 46054, 46055; not balanced as written (CPDFORMERROR)
O2 + 2 H+ + (11E)-octadecenoyl-CoA + 2 Fe(II)-[cytochrome b5] <=> 2 H2O + (11E,13Z)-octadecadienoyl-CoA + 2 Fe(III)-[cytochrome b5]
  46056, rxn52206; Rhea 46056, 46057, 46058, 46059; not balanced as written (CPDFORMERROR)
O2 + 2 H+ + (11E)-octadecenoyl-CoA + 2 Fe(II)-[cytochrome b5] <=> 2 H2O + (5Z,11E)-octadecadienoyl-CoA + 2 Fe(III)-[cytochrome b5]
  46060, rxn52207; Rhea 46060, 46061, 46062, 46063; not balanced as written (CPDFORMERROR)
O2 + 2 H+ + (11E)-octadecenoyl-CoA + 2 Fe(II)-[cytochrome b5] <=> 2 H2O + (6Z,11E)-octadecadienoyl-CoA + 2 Fe(III)-[cytochrome b5]
  46064, rxn52208; Rhea 46064, 46065, 46066, 46067; not balanced as written (CPDFORMERROR)
(3E)-nonenoyl-CoA <=> 2-trans-nonenoyl-CoA
  46068, rxn52209; dG'0 -0.0 +/- 0.0 kcal/mol (eQuilibrator); Rhea 46068, 46069, 46070, 46071
NADH + H+ + (2E)-arachidoenoyl-CoA => NAD + Icosanoyl-CoA
  46076, rxn52210; dG'0 -15.5 +/- 0.4 kcal/mol (eQuilibrator); Rhea 46076, 46077, 46078, 46079
NADH + H+ + (2E)-lignocerenoyl-CoA => NAD + Lignoceroyl-CoA
  46080, rxn52211; dG'0 -15.5 +/- 0.4 kcal/mol (eQuilibrator); Rhea 46080, 46081, 46082, 46083
O2 + 2 H+ + 26-Hydroxycholesterol + 2 Reduced adrenodoxin <=> 2 H2O + 2 Oxidized adrenodoxin + (25R)-26-oxocholesterol
  46092, rxn52212; Rhea 46092, 46093, 46094, 46095; not balanced as written (CPDFORMERROR)
O2 + 2 H+ + Cortodoxone + 2 Reduced adrenodoxin <=> H2O + Cortisol + 2 Oxidized adrenodoxin
  46100, rxn52213; Rhea 46100, 46101, 46102, 46103; not balanced as written (CPDFORMERROR)
O2 + 2 H+ + DOC + 2 Reduced adrenodoxin <=> H2O + Corticosterone + 2 Oxidized adrenodoxin
  46104, rxn52214; Rhea 46104, 46105, 46106, 46107; not balanced as written (CPDFORMERROR)
2 NADPH + 2 O2 + H+ + Geranylgeraniol => 3 H2O + 2 NADP + (2E,6E,10E)-geranylgeranate
  46108, rxn52215; Rhea 46108, 46109, 46110, 46111
S-Adenosyl-L-methionine + 1,2-di-(9Z-octadecenoyl)-sn-glycero-3-phospho-N-methylethanolamine <=> S-Adenosyl-homocysteine + H+ + 1,2-di-(9Z-octadecenoyl)-sn-glycero-3-phospho-N,N-dimethylethanolamine
  46112, rxn52216; Rhea 46112, 46113, 46114, 46115
O2 + 4beta-hydroxycholesterol + reduced [NADPH--hemoprotein reductase] <=> H2O + H+ + 4beta,7alpha-dihydroxycholesterol + oxidized [NADPH--hemoprotein reductase]
  46120, rxn52217; Rhea 46120, 46121, 46122, 46123; not balanced as written (CPDFORMERROR)
O2 + Cerebrosterol + reduced [NADPH--hemoprotein reductase] <=> H2O + H+ + (24S)-Cholest-5-ene-3beta,7alpha,24-triol + oxidized [NADPH--hemoprotein reductase]
  46124, rxn52218; Rhea 46124, 46125, 46126, 46127; not balanced as written (CPDFORMERROR)
O2 + Cholesterol + reduced [NADPH--hemoprotein reductase] <=> H2O + H+ + 4beta-hydroxycholesterol + oxidized [NADPH--hemoprotein reductase]
  46128, rxn52219; Rhea 46128, 46129, 46130, 46131; not balanced as written (CPDFORMERROR)
NADPH + O2 + H+ + Cholesterol => H2O + NADP + 25-Hydroxycholesterol
  46132, rxn52220; Rhea 46132, 46133, 46134, 46135
NADPH + 2 O2 + H+ + 3-chloro-4-(2-amino-3-chlorophenyl)pyrrole => 2 H2O + NADP + Pyrrolnitrin
  46136, rxn52221; Rhea 46136, 46137, 46138, 46139
O2 + Cholesterol + reduced [NADPH--hemoprotein reductase] <=> H2O + H+ + 22beta-Hydroxycholesterol + oxidized [NADPH--hemoprotein reductase]
  46140, rxn52222; Rhea 46140, 46141, 46142, 46143, 69839, 69840; not balanced as written (CPDFORMERROR)
O2 + Cholesterol + reduced [NADPH--hemoprotein reductase] <=> H2O + H+ + (24R)-24-hydroxycholesterol + oxidized [NADPH--hemoprotein reductase]
  46144, rxn52223; Rhea 46144, 46145, 46146, 46147; not balanced as written (CPDFORMERROR)
H2O + Deoxynucleoside triphosphate <=> H+ + Triphosphate + Deoxynucleoside
  46148, rxn52224; Rhea 46148, 46149, 46150, 46151
15-cis-Phytoene + a plastoquinone <=> 15,9'-dicis-Phytofluene + a plastoquinol
  46152, rxn52225; Rhea 46152, 46153, 46154, 46155; not balanced as written (CPDFORMERROR)
15,9'-dicis-Phytofluene + a plastoquinone <=> 9,15,9'-tricis-zeta-Carotene + a plastoquinol
  46156, rxn52226; Rhea 46156, 46157, 46158, 46159; not balanced as written (CPDFORMERROR)
NADH + H+ + a_quinone <=> NAD + a quinol
  46160, rxn52227; Rhea 46160, 46161, 46162, 46163
NADPH + H+ + a_quinone <=> NADP + a quinol
  46164, rxn52228; Rhea 46164, 46165, 46166, 46167
O2 + DHA + reduced [NADPH--hemoprotein reductase] <=> H2O + H+ + 7alpha-OH-DHEA + oxidized [NADPH--hemoprotein reductase]
  46192, rxn52229; Rhea 46192, 46193, 46194, 46195; not balanced as written (CPDFORMERROR)
O2 + Pregnenolone + reduced [NADPH--hemoprotein reductase] <=> H2O + H+ + 7alpha-Hydroxypregnenolone + oxidized [NADPH--hemoprotein reductase]
  46196, rxn52230; Rhea 46196, 46197, 46198, 46199; not balanced as written (CPDFORMERROR)
O2 + 5alpha-Androstan-3beta,17beta-diol + reduced [NADPH--hemoprotein reductase] <=> H2O + H+ + 5alpha-androstane-3beta,6alpha,17beta-triol + oxidized [NADPH--hemoprotein reductase]
  46200, rxn52231; Rhea 46200, 46201, 46202, 46203; not balanced as written (CPDFORMERROR)
O2 + Androstenediol + reduced [NADPH--hemoprotein reductase] <=> H2O + H+ + androst-5-en-3beta,7alpha,17beta-triol + oxidized [NADPH--hemoprotein reductase]
  46204, rxn52232; Rhea 46204, 46205, 46206, 46207; not balanced as written (CPDFORMERROR)
NADPH + H+ + Progesterone <=> NADP + 3beta-hydroxypregn-4-ene-20-one
  46216, rxn52233; dG'0 -2.2 +/- 0.4 kcal/mol (eQuilibrator); Rhea 46216, 46217, 46218, 46219
H2O + Feruloyl-CoA => CoA + H+ + Ferulate
  46224, rxn52234; dG'0 -7.0 +/- 0.4 kcal/mol (eQuilibrator); Rhea 46224, 46225, 46226, 46227
CoA + apo-[peptidyl-carrier protein] <=> Adenosine 3-5-bisphosphate + H+ + holo-[peptidyl-carrier protein]
  46228, rxn52235; Rhea 46228, 46229, 46230, 46231; not balanced as written (CPDFORMERROR)
O2 + 2 H+ + 16:2-delta9,12-CoA + 2 Fe(II)-[cytochrome b5] <=> 2 H2O + 16:3-delta9,12,15-CoA + 2 Fe(III)-[cytochrome b5]
  46232, rxn52236; Rhea 46232, 46233, 46234, 46235; not balanced as written (CPDFORMERROR)
O2 + 2 H+ + Linoleoyl-groups + 2 Fe(II)-[cytochrome b5] <=> 2 H2O + pinolenoyl-lipid + 2 Fe(III)-[cytochrome b5]
  46236, rxn52237; Rhea 46236, 46237, 46238, 46239; not balanced as written (CPDFORMERROR)
O2 + 2 H+ + Palmitoleoyl-lipid + 2 Fe(II)-[cytochrome b5] <=> 2 H2O + CPD-17413 + 2 Fe(III)-[cytochrome b5]
  46240, rxn52238; Rhea 46240, 46241, 46242, 46243; not balanced as written (CPDFORMERROR)
O2 + 2 H+ + Palmitoyl-CoA + 2 Fe(II)-[cytochrome b5] <=> 2 H2O + (14E)-hexadec-14-enoyl-CoA + 2 Fe(III)-[cytochrome b5]
  46244, rxn52239; Rhea 46244, 46245, 46246, 46247; not balanced as written (CPDFORMERROR)
O2 + 2 H+ + Palmitoyl-CoA + 2 Fe(II)-[cytochrome b5] <=> 2 H2O + (14Z)-hexadec-14-enoyl-CoA + 2 Fe(III)-[cytochrome b5]
  46248, rxn52240; Rhea 46248, 46249, 46250, 46251; not balanced as written (CPDFORMERROR)
O2 + 2 H+ + CPD-17354 + 2 Fe(II)-[cytochrome b5] <=> 2 H2O + CPD-17355 + 2 Fe(III)-[cytochrome b5]
  46252, rxn52241; Rhea 46252, 46253, 46254, 46255, 63708, 63709; not balanced as written (CPDFORMERROR)
O2 + 2 H+ + CPD-17363 + 2 Fe(II)-[cytochrome b5] <=> 2 H2O + CPD-17366 + 2 Fe(III)-[cytochrome b5]
  46256, rxn52242; Rhea 46256, 46257, 46258, 46259, 63712, 63713; not balanced as written (CPDFORMERROR)
O2 + 2 H+ + CPD-17283 + 2 Fe(II)-[cytochrome b5] <=> 2 H2O + CPD-17284 + 2 Fe(III)-[cytochrome b5]
  46260, rxn52243; Rhea 46260, 46261, 46262, 46263; not balanced as written (CPDFORMERROR)
O2 + 2 H+ + CPD-17281 + 2 Fe(II)-[cytochrome b5] <=> 2 H2O + CPD-17282 + 2 Fe(III)-[cytochrome b5]
  46264, rxn52244; Rhea 46264, 46265, 46266, 46267; not balanced as written (CPDFORMERROR)
O2 + 2 H+ + Ceramide II + 2 Fe(II)-[cytochrome b5] <=> 2 H2O + 4-Hydroxysphing-8E-enine-ceramides + 2 Fe(III)-[cytochrome b5]
  46268, rxn52245; Rhea 46268, 46269, 46270, 46271; not balanced as written (CPDFORMERROR)
O2 + 2 H+ + Ceramide II + 2 Fe(II)-[cytochrome b5] <=> 2 H2O + (4R,8Z)-4-hydroxysphing-8-enine ceramide + 2 Fe(III)-[cytochrome b5]
  46272, rxn52246; Rhea 46272, 46273, 46274, 46275; not balanced as written (CPDFORMERROR)
O2 + 2 H+ + an N-acylsphing-4-enine + 2 Fe(II)-[cytochrome b5] <=> 2 H2O + Sphinga-4E-8E-dienine-Ceramides + 2 Fe(III)-[cytochrome b5]
  46280, rxn52247; Rhea 46280, 46281, 46282, 46283; not balanced as written (CPDFORMERROR)
O2 + 2 H+ + Linoleoyl-groups + 2 Fe(II)-[cytochrome b5] <=> 2 H2O + Gamma-linolenoyl-groups + 2 Fe(III)-[cytochrome b5]
  46284, rxn52248; Rhea 46284, 46285, 46286, 46287; not balanced as written (CPDFORMERROR)
O2 + 2 H+ + Alpha-linolenoyl-groups + 2 Fe(II)-[cytochrome b5] <=> 2 H2O + CPD-17278 + 2 Fe(III)-[cytochrome b5]
  46288, rxn52249; Rhea 46288, 46289, 46290, 46291; not balanced as written (CPDFORMERROR)
GDP + H+ + a 5'-end triphospho-(purine-ribonucleoside) in mRNA <=> PPi + a 5'-end (5'-triphosphoguanosine)-(purine-ribonucleoside) in mRNA
  46292, rxn52250; Rhea 46292, 46293, 46294, 46295; not balanced as written (CPDFORMERROR)
O2 + Testosterone + reduced [NADPH--hemoprotein reductase] <=> H2O + H+ + 6beta-Hydroxytestosterone + oxidized [NADPH--hemoprotein reductase]
  46296, rxn52251; Rhea 46296, 46297, 46298, 46299; not balanced as written (CPDFORMERROR)
O2 + Testosterone + reduced [NADPH--hemoprotein reductase] <=> H2O + H+ + 2-hydroxytestosterone + oxidized [NADPH--hemoprotein reductase]
  46300, rxn52252; Rhea 46300, 46301, 46302, 46303; not balanced as written (CPDFORMERROR)
O2 + Testosterone + reduced [NADPH--hemoprotein reductase] <=> H2O + H+ + 16beta,17beta-dihydroxyandrost-4-en-3-one + oxidized [NADPH--hemoprotein reductase]
  46304, rxn52253; Rhea 46304, 46305, 46306, 46307; not balanced as written (CPDFORMERROR)
O2 + Progesterone + reduced [NADPH--hemoprotein reductase] <=> H2O + H+ + 17alpha-Hydroxyprogesterone + oxidized [NADPH--hemoprotein reductase]
  46308, rxn52254; Rhea 46308, 46309, 46310, 46311; not balanced as written (CPDFORMERROR)
Sulfur-Acceptors + 3beta-hydroxy-chol-5-en-24-oyl-CoA <=> 2 H+ + Donor-H2 + 3beta-hydroxy-chol-5,22-dien-24-oyl-CoA
  46320, rxn52255; Rhea 46320, 46321, 46322, 46323; not balanced as written (CI:2)
3-one-23,24-bisnorchol-4-en-22-yl-CoA + Sulfur-Acceptors <=> 2 H+ + Donor-H2 + 3-oxochola-4,17-dien-22-oyl-CoA
  46324, rxn52256; Rhea 46324, 46325, 46326, 46327; not balanced as written (CI:2)
(2S,3S)-2-amino-3-hydroxy-3-phenylpropanoate => NH3 + Phenylpyruvate
  46328, rxn52257; Rhea 46328, 46329, 46330, 46331
O2 + 2 H+ + Oleoyl-groups + 2 Fe(II)-[cytochrome b5] <=> 2 H2O + Linoleoyl-groups + 2 Fe(III)-[cytochrome b5]
  46332, rxn52258; Rhea 46332, 46333, 46334, 46335; not balanced as written (CPDFORMERROR)
17-hydroxy-3-oxochol-4-en-22-oyl-CoA => H2O + 3-oxochola-4,17-dien-22-oyl-CoA
  46336, rxn52259; Rhea 46336, 46337, 46338, 46339
ATP + sphing-4-enine-16-ceramide <=> ADP + H+ + N-(hexadecanoyl)-sphing-4-enine-1-phosphate
  46340, rxn52260; dG'0 -2.6 +/- 0.4 kcal/mol (eQuilibrator); Rhea 46340, 46341, 46342, 46343
Propionyl-CoA + Myristoyl-CoA <=> CoA + 3-oxo-2-methylhexadecanoyl-CoA
  46344, rxn52261; Rhea 46344, 46345, 46346, 46347
H2O + (2E)-Octenoyl-CoA <=> 3-hydroxyoctanoyl-CoA
  46348, rxn52262; dG'0 -0.6 +/- 0.4 kcal/mol (eQuilibrator); Rhea 46348, 46349, 46350, 46351
H2O + (2E)-Decenoyl-CoA <=> 3-hydroxydecanoyl-CoA
  46352, rxn52263; dG'0 -0.6 +/- 0.4 kcal/mol (eQuilibrator); Rhea 46352, 46353, 46354, 46355
O2 + ocdca + reduced [NADPH--hemoprotein reductase] <=> H2O + H+ + 18-hydroxyoctadecanoate + oxidized [NADPH--hemoprotein reductase]
  46356, rxn52264; Rhea 46356, 46357, 46358, 46359; not balanced as written (CPDFORMERROR)
O2 + 2 H+ + 1-ACYL-2-OLEOYL-SN-GLYCERO-3-PHOSPHOCHOL + 2 Fe(II)-[cytochrome b5] <=> H2O + 1-ACYL-2-S-12-HYDROXYOLEOYL-SN-GLYCE + 2 Fe(III)-[cytochrome b5]
  46360, rxn52265; Rhea 46360, 46361, 46362, 46363; not balanced as written (CPDFORMERROR)
O2 + 2 H+ + an N-acylsphinganine + 2 Fe(II)-[cytochrome b5] <=> H2O + Ceramide II + 2 Fe(III)-[cytochrome b5]
  46364, rxn52266; Rhea 46364, 46365, 46366, 46367; not balanced as written (CPDFORMERROR)
O2 + 2 H+ + Linoleoyl-groups + 2 Fe(II)-[cytochrome b5] <=> 2 H2O + a [glycerolipid]-(9Z,11E,13E)-octadecatrienoate + 2 Fe(III)-[cytochrome b5]
  46368, rxn52267; Rhea 46368, 46369, 46370, 46371; not balanced as written (CPDFORMERROR)
O2 + 2 H+ + Alpha-linolenoyl-groups + 2 Fe(II)-[cytochrome b5] <=> 2 H2O + CPD-17410 + 2 Fe(III)-[cytochrome b5]
  46372, rxn52268; Rhea 46372, 46373, 46374, 46375; not balanced as written (CPDFORMERROR)
O2 + 2 H+ + Oleoyl-groups + 2 reduced [2Fe-2S]-[ferredoxin] <=> 2 H2O + Linoleoyl-groups + 2 oxidized [2Fe-2S]-[ferredoxin]
  46376, rxn52269; Rhea 46376, 46377, 46378, 46379; not balanced as written (CPDFORMERROR)
O2 + 7alpha-Hydroxycholesterol + reduced [NADPH--hemoprotein reductase] <=> H2O + H+ + (24S)-Cholest-5-ene-3beta,7alpha,24-triol + oxidized [NADPH--hemoprotein reductase]
  46380, rxn52270; Rhea 46380, 46381, 46382, 46383; not balanced as written (CPDFORMERROR)
O2 + Cerebrosterol + reduced [NADPH--hemoprotein reductase] <=> H2O + H+ + 24S,25-dihydroxycholesterol + oxidized [NADPH--hemoprotein reductase]
  46384, rxn52271; Rhea 46384, 46385, 46386, 46387; not balanced as written (CPDFORMERROR)
O2 + Cerebrosterol + reduced [NADPH--hemoprotein reductase] <=> H2O + H+ + (24S,25R)-24,26-dihydroxycholesterol + oxidized [NADPH--hemoprotein reductase]
  46388, rxn52272; Rhea 46388, 46389, 46390, 46391; not balanced as written (CPDFORMERROR)
O2 + 4beta-hydroxycholesterol + reduced [NADPH--hemoprotein reductase] <=> H2O + H+ + 4beta,24S-dihydroxycholesterol + oxidized [NADPH--hemoprotein reductase]
  46392, rxn52273; Rhea 46392, 46393, 46394, 46395; not balanced as written (CPDFORMERROR)
O2 + 2 H+ + an 11,12-saturated fatty acyl-CoA + 2 Fe(II)-[cytochrome b5] <=> 2 H2O + Delta-11-acyl-CoAs + 2 Fe(III)-[cytochrome b5]
  46396, rxn52274; Rhea 46396, 46397, 46398, 46399; not balanced as written (CPDFORMERROR)
O2 + 2 H+ + Cholesterol + 2 Reduced adrenodoxin <=> H2O + 26-Hydroxycholesterol + 2 Oxidized adrenodoxin
  46400, rxn52275; Rhea 46400, 46401, 46402, 46403; not balanced as written (CPDFORMERROR)
O2 + 2 H+ + Linoleoyl-groups + 2 Fe(II)-[cytochrome b5] <=> 2 H2O + Alpha-linolenoyl-groups + 2 Fe(III)-[cytochrome b5]
  46404, rxn52276; Rhea 46404, 46405, 46406, 46407; not balanced as written (CPDFORMERROR)
O2 + 2 H+ + Linoleoyl-groups + 2 reduced [2Fe-2S]-[ferredoxin] <=> 2 H2O + Alpha-linolenoyl-groups + 2 oxidized [2Fe-2S]-[ferredoxin]
  46408, rxn52277; Rhea 46408, 46409, 46410, 46411; not balanced as written (CPDFORMERROR)
O2 + 2 H+ + CPD-17293 + 2 reduced [2Fe-2S]-[ferredoxin] <=> 2 H2O + CPD-17292 + 2 oxidized [2Fe-2S]-[ferredoxin]
  46412, rxn52278; Rhea 46412, 46413, 46414, 46415; not balanced as written (CPDFORMERROR)
O2 + 2 H+ + hexadecanoyl-acp + 2 reduced [2Fe-2S]-[ferredoxin] <=> 2 H2O + 2 oxidized [2Fe-2S]-[ferredoxin] + (6Z)-hexadecenoyl-[ACP]
  46416, rxn52279; Rhea 46416, 46417, 46418, 46419; not balanced as written (CPDFORMERROR)
O2 + 2 H+ + (8Z,11Z,14Z,17Z)-Icosatetraenoyl-CoA + 2 Fe(II)-[cytochrome b5] <=> 2 H2O + (5Z,8Z,11Z,14Z,17Z)-Icosapentaenoyl-CoA + 2 Fe(III)-[cytochrome b5]
  46420, rxn52280; Rhea 46420, 46421, 46422, 46423; not balanced as written (CPDFORMERROR)
O2 + 2 H+ + 8,11,14-Icosatrienoyl-CoA + 2 Fe(II)-[cytochrome b5] <=> 2 H2O + Arachidonyl-CoA + 2 Fe(III)-[cytochrome b5]
  46424, rxn52281; Rhea 46424, 46425, 46426, 46427; not balanced as written (CPDFORMERROR)
O2 + 2 H+ + 2 Reduced adrenodoxin + 4beta-hydroxycholesterol <=> H2O + 2 Oxidized adrenodoxin + (25R)-4beta,26-dihydroxycholesterol
  46428, rxn52282; Rhea 46428, 46429, 46430, 46431; not balanced as written (CPDFORMERROR)
O2 + 2 H+ + 2 Reduced adrenodoxin + (25R)-4beta,26-dihydroxycholesterol <=> 2 H2O + 2 Oxidized adrenodoxin + (25R)-3beta,4beta-dihydroxycholest-5-en-26-al
  46432, rxn52283; Rhea 46432, 46433, 46434, 46435; not balanced as written (CPDFORMERROR)
O2 + H+ + 2 Reduced adrenodoxin + (25R)-3beta,4beta-dihydroxycholest-5-en-26-al <=> H2O + 2 Oxidized adrenodoxin + (25R)-3beta,4beta-dihydroxycholest-5-en-26-oate
  46436, rxn52284; Rhea 46436, 46437, 46438, 46439; not balanced as written (CPDFORMERROR)
O2 + 2 H+ + Donor-H2 + Linoleoyl-groups <=> 2 H2O + Sulfur-Acceptors + Calendoyl-Lipid
  46440, rxn52285; Rhea 46440, 46441, 46442, 46443; not balanced as written (CI:-2)
O2 + 2 H+ + Donor-H2 + (11Z)-hexadecenoyl-CoA <=> 2 H2O + Sulfur-Acceptors + (10E,12Z)-hexadecadienoyl-CoA
  46444, rxn52286; Rhea 46444, 46445, 46446, 46447; not balanced as written (CI:-2)
NADPH + H+ + 5alpha-cholest-8,14-dien-3beta-ol <=> NADP + Zymostenol
  46456, rxn52287; Rhea 46456, 46457, 46458, 46459
O2 + 22beta-Hydroxycholesterol + reduced [NADPH--hemoprotein reductase] <=> H2O + H+ + (22R,7alpha)-dihydroxycholesterol + oxidized [NADPH--hemoprotein reductase]
  46460, rxn52288; Rhea 46460, 46461, 46462, 46463; not balanced as written (CPDFORMERROR)
O2 + 24(S),25-Epoxycholesterol + reduced [NADPH--hemoprotein reductase] <=> H2O + H+ + (24S,25)-epoxy-7alpha-hydroxycholesterol + oxidized [NADPH--hemoprotein reductase]
  46464, rxn52289; Rhea 46464, 46465, 46466, 46467; not balanced as written (CPDFORMERROR)
O2 + 2 H+ + 4-methylzymosterol + 2 Fe(II)-[cytochrome b5] <=> H2O + 4alpha-hydroxymethyl-5alpha-cholesta-8,24-dien-3beta-ol + 2 Fe(III)-[cytochrome b5]
  46472, rxn52291; Rhea 46472, 46473, 46474, 46475; not balanced as written (CPDFORMERROR)
O2 + 2 H+ + 4alpha-hydroxymethyl-5alpha-cholesta-8,24-dien-3beta-ol + 2 Fe(II)-[cytochrome b5] <=> 2 H2O + 4alpha-formyl-5alpha-cholesta-8,24-dien-3beta-ol + 2 Fe(III)-[cytochrome b5]
  46476, rxn52292; Rhea 46476, 46477, 46478, 46479; not balanced as written (CPDFORMERROR)
O2 + H+ + 4alpha-formyl-5alpha-cholesta-8,24-dien-3beta-ol + 2 Fe(II)-[cytochrome b5] <=> H2O + 4alpha-carboxy-5alpha-cholesta-8,24-dien-3beta-ol + 2 Fe(III)-[cytochrome b5]
  46480, rxn52293; Rhea 46480, 46481, 46482, 46483; not balanced as written (CPDFORMERROR)
ACP + dodecanoyl-AMP <=> AMP + H+ + Dodecanoyl-ACP
  46504, rxn52297; Rhea 46504, 46505, 46506, 46507
O2 + 2 H+ + an N-(1,2-saturated acyl)sphinganine + 2 Fe(II)-[cytochrome b5] <=> H2O + an N-[(2'R)-hydroxyacyl]sphinganine + 2 Fe(III)-[cytochrome b5]
  46512, rxn52298; Rhea 46512, 46513, 46514, 46515; not balanced as written (CPDFORMERROR)
O2 + 2 H+ + an N-(1,2 saturated acyl)-(4R)-hydroxysphinganine + 2 Fe(II)-[cytochrome b5] <=> H2O + an N-(2R-hydroxyacyl)-4R-hydroxysphinganine + 2 Fe(III)-[cytochrome b5]
  46520, rxn52299; Rhea 46520, 46521, 46522, 46523; not balanced as written (CPDFORMERROR)
O2 + 2 H+ + (11Z,14Z)-Icosadienoyl-CoA + 2 Fe(II)-[cytochrome b5] <=> 2 H2O + (5Z,11Z,14Z)-icosa-5,11,14-trienoyl-CoA + 2 Fe(III)-[cytochrome b5]
  46524, rxn52300; Rhea 46524, 46525, 46526, 46527; not balanced as written (CPDFORMERROR)
O2 + 2 H+ + (11Z,14Z,17Z)-Icosatrienoyl-CoA + 2 Fe(II)-[cytochrome b5] <=> 2 H2O + (5Z,11Z,14Z,17Z)-icosa-5,11,14,17-tetraenoyl-CoA + 2 Fe(III)-[cytochrome b5]
  46528, rxn52301; Rhea 46528, 46529, 46530, 46531; not balanced as written (CPDFORMERROR)
O2 + 2 H+ + Linoleoyl-groups + 2 Fe(II)-[cytochrome b5] <=> 2 H2O + Punicoyl-Lipid + 2 Fe(III)-[cytochrome b5]
  46532, rxn52302; Rhea 46532, 46533, 46534, 46535; not balanced as written (CPDFORMERROR)
O2 + 2 H+ + Gamma-linolenoyl-groups + 2 Fe(II)-[cytochrome b5] <=> 2 H2O + CPD-17280 + 2 Fe(III)-[cytochrome b5]
  46536, rxn52303; Rhea 46536, 46537, 46538, 46539; not balanced as written (CPDFORMERROR)
O2 + 2 H+ + CPD-17278 + 2 Fe(II)-[cytochrome b5] <=> 2 H2O + CPD-17279 + 2 Fe(III)-[cytochrome b5]
  46540, rxn52304; Rhea 46540, 46541, 46542, 46543; not balanced as written (CPDFORMERROR)
O2 + 2 H+ + an N-acylsphinganine + 2 Fe(II)-[cytochrome b5] <=> 2 H2O + an N-acylsphing-4-enine + 2 Fe(III)-[cytochrome b5]
  46544, rxn52305; Rhea 46544, 46545, 46546, 46547; not balanced as written (CPDFORMERROR)
O2 + 2 H+ + Sphinga-4E-8E-dienine-Ceramides + 2 Fe(II)-[cytochrome b5] <=> 2 H2O + Sphing-4-8-10-trienine-ceramides + 2 Fe(III)-[cytochrome b5]
  46548, rxn52306; Rhea 46548, 46549, 46550, 46551; not balanced as written (CPDFORMERROR)
O2 + 2 H+ + Linoleoyl-groups + 2 Fe(II)-[cytochrome b5] <=> 2 H2O + Glycerolipid-crepenynate + 2 Fe(III)-[cytochrome b5]
  46552, rxn52307; Rhea 46552, 46553, 46554, 46555; not balanced as written (CPDFORMERROR)
O2 + 2 H+ + Lathosterol + 2 Fe(II)-[cytochrome b5] <=> 2 H2O + Provitamin D3 + 2 Fe(III)-[cytochrome b5]
  46556, rxn52308; Rhea 46556, 46557, 46558, 46559; not balanced as written (CPDFORMERROR)
O2 + 2 H+ + Episterol + 2 Fe(II)-[cytochrome b5] <=> 2 H2O + 5-Dehydroepisterol + 2 Fe(III)-[cytochrome b5]
  46560, rxn52309; Rhea 46560, 46561, 46562, 46563; not balanced as written (CPDFORMERROR)
Acetyl-CoA + apo-ACP <=> Adenosine 3-5-bisphosphate + Acetyl-ACP
  46564, rxn52310; Rhea 46564, 46565, 46566, 46567; not balanced as written (CI:-2)
O2 + 2 H+ + 2 reduced [2Fe-2S]-[ferredoxin] + 5-hexenoyl-[ACP] <=> 2 H2O + 2 oxidized [2Fe-2S]-[ferredoxin] + 5-hexynoyl-[ACP]
  46568, rxn52311; Rhea 46568, 46569, 46570, 46571; not balanced as written (CPDFORMERROR)
O2 + 2 H+ + Hexanoyl-ACP + 2 reduced [2Fe-2S]-[ferredoxin] <=> 2 H2O + 2 oxidized [2Fe-2S]-[ferredoxin] + 5-hexenoyl-[ACP]
  46572, rxn52312; Rhea 46572, 46573, 46574, 46575; not balanced as written (CPDFORMERROR)
O2 + Vitamin D2 + reduced [NADPH--hemoprotein reductase] <=> H2O + H+ + 25-hydroxyvitamin D2 + oxidized [NADPH--hemoprotein reductase]
  46580, rxn52313; Rhea 46580, 46581, 46582, 46583; not balanced as written (CPDFORMERROR)
O2 + Doxercalciferol + reduced [NADPH--hemoprotein reductase] <=> H2O + H+ + 1alpha,25-dihydroxyvitamin D2 + oxidized [NADPH--hemoprotein reductase]
  46584, rxn52314; Rhea 46584, 46585, 46586, 46587; not balanced as written (CPDFORMERROR)
O2 + 2 H+ + Vitamin D3 + 2 Reduced adrenodoxin <=> H2O + Calcidiol + 2 Oxidized adrenodoxin
  46588, rxn52315; Rhea 46588, 46589, 46590, 46591; not balanced as written (CPDFORMERROR)
O2 + 2 H+ + 2 Reduced adrenodoxin + 1 alpha-hydroxyvitamin D3 <=> H2O + Calcitriol + 2 Oxidized adrenodoxin
  46592, rxn52316; Rhea 46592, 46593, 46594, 46595; not balanced as written (CPDFORMERROR)
NADPH + O2 + H+ + Rifampin => H2O + NADP + 2'-N-hydroxyrifampicin
  46596, rxn52317; Rhea 46596, 46597, 46598, 46599
ATP + [HPr protein]-L-serine <=> ADP + H+ + [HPr protein]-O-phospho-L-serine
  46600, rxn52318; Rhea 46600, 46601, 46602, 46603; not balanced as written (CPDFORMERROR)
Phosphate + H+ + [HPr protein]-O-phospho-L-serine <=> PPi + [HPr protein]-L-serine
  46604, rxn52319; Rhea 46604, 46605, 46606, 46607; not balanced as written (CPDFORMERROR)
ATP + L-threonyl-[protein] <=> ADP + H+ + O-phospho-L-threonyl-[protein]
  46608, rxn52320; Rhea 46608, 46609, 46610, 46611; not balanced as written (CPDFORMERROR)
Cholesterol + (5Z,8Z,11Z,14Z,17Z)-Icosapentaenoyl-CoA <=> CoA + (5Z,8Z,11Z,14Z,17Z-eicosapentaenoyl)-cholesterol
  46612, rxn52321; dG'0 0.2 +/- 0.6 kcal/mol (eQuilibrator); Rhea 46612, 46613, 46614, 46615
O2 + 2 H+ + Calcidiol + 2 Reduced adrenodoxin <=> H2O + 2 Oxidized adrenodoxin + (23S)-23,25-dihydroxycalciol
  46616, rxn52322; Rhea 46616, 46617, 46618, 46619; not balanced as written (CPDFORMERROR)
Cholesterol + alpha-Linolenoyl-CoA <=> CoA + 18:3 cholesteryl ester
  46620, rxn52323; dG'0 0.2 +/- 0.6 kcal/mol (eQuilibrator); Rhea 46620, 46621, 46622, 46623
17-hydroxy-3-oxochol-4-en-22-oyl-CoA <=> Propionyl-CoA + Androstenedione
  46648, rxn52324; Rhea 46648, 46649, 46650, 46651
NADPH + H+ + epitestosterone <=> NADP + 5beta-dihydroepitestosterone
  46652, rxn52325; Rhea 46652, 46653, 46654, 46655